Transcription factor: NFKBIB (NFKB inhibitor beta)
Species: Homo sapiens
Database: TRRUST v2
Content: regulatory links found by sentence-based text mining and checked by hand

Repressed targets (1):
- IFNB1 (interferon beta 1): PMID 10074115
